Physiological and Pathophysiological Roles of Metabolic Pathways for NET Formation and Other Neutrophil Functions
Physiological and Pathophysiological Roles of Metabolic Pathways for NET Formation and Other Neutrophil Functions. Darko Stojkov, et al. Front Immunol. 2022;13:826515. PMC8889909, F2

Pentose phosphate pathway (PPP). There are two phases in the PPP: oxidative and non-oxidative. G6P-dehydrogenase (G6PD), 6-phosphogluconolactonase, and 6-phosphogluconate dehydrogenase (PGD) convert G6P into CO2, ribulose-5-phosphate, and NADPH during the oxidative phase to maintain redox balance under stressful conditions. In the non-oxidative phase, enzymes such as ribose-5-phosphate isomerase, ribulose-5-phosphate 3-epimerase, a transketolase, and a transaldolase convert ribulose-5-phosphate to nucleic acids, sugar phosphate precursors, or glycolytic precursors such as fructose-6-phosphate (F6P) and glyceraldehyde-3-phosphate (G3P). PPP and glycolysis share a pool of G3P and F6P, resulting in lactate or pyruvate production.

Automatic matches of the figure's words to Homo sapiens gene names (unchecked): G6PD, RPE, TKT
Automatic matches of the figure's words to Mus musculus gene names (unchecked): H20, Rpe, Tkt
